CD151: pathway-derived functional interactions
Reactome functional interaction network. Organism: Homo sapiens.

CD151 is functionally linked, without direction, to [same complex, shared input] COL17A1, DST, ITGA6, ITGB4, LAMA3, LAMB3, LAMC2, PLEC.